# subtilase cytotoxin, subunit B
KEGG ortholog K19298
Symbol: subB, artB, pltB

## Pathways
  Salmonella infection (map05132)

## Modules
  Salmonella enterica pathogenicity signature, typhoid toxin (M00856)

## Functional classification
  KEGG Orthology (KO) > Brite Hierarchies > Protein families: signaling and cellular processes > Transporters
  KEGG Orthology (KO) > Brite Hierarchies > Protein families: signaling and cellular processes > Bacterial toxins
  Transporters > Other transporters > Pores ion channels
  Bacterial toxins > Type III toxins: Intracellular toxins > ADP-ribosyltransferase > ADP-ribosyltransferase toxin ArtA/B
  Bacterial toxins > Type III toxins: Intracellular toxins > Others > Subtilase cytotoxin
  Bacterial toxins > Type III toxins: Intracellular toxins > Others > Typhoid toxin

## Cross-references
  TC: 1.C.72.2 1.C.72.3

## References
  Le Nours J et al. Structural basis of subtilase cytotoxin SubAB assembly. J Biol Chem 288:27505-16 (2013) doi:10.1074/jbc.M113.462622
